The NLRP3 inflammasome in chronic inflammation in asthma and chronic obstructive pulmonary disease
The role of the NLRP3 inflammasome in chronic inflammation in asthma and chronic obstructive pulmonary disease. Yaxin Wu, et al. Immun Inflamm Dis. 2022 Dec;10(12):e750. PMC9695095, F2

Activation/inhibition Pathway. AhR, aryl hydrocarbon receptor; CaMKII, Ca2+/calmodulin‐dependent protein kinase II; CSE, cigarette smoke extract; GSDMD, Gasdermin D; HSP60, heat shock protein 60; Mito Q, mitoquinone; NAC, N‐acetylcysteine; PIR, Pirin; PM, particulate matter; ROS, reactive oxygen species; SIRT1, Sirtuin1; SREBP‐1, sterol regulatory element binding protein‐1; TLR4, Toll‐like receptor 4; TREM‐1, triggering receptor expressed on myeloid cells 1; TRP, transient receptor potential protein.

Possible Homo sapiens genes, matched automatically to the figure's text: TLR4, NLRP3, TRPA1, TRPV1, TRPV4, PIR, CASP1, TRPM2, AHR, MUC5AC, SIRT1, GSDMD, ADAR
